Cytochrome P450, family 4, subfamily A, polypeptide 11 (gene CYP4A11, UniProt Q148E4, BMDBP01563)

Organism: Bos taurus
Type: enzyme
General function: Secondary metabolites biosynthesis, transport and catabolism

Associated metabolites:
Iron; Heme